Pathway: L-leucine biosynthesis
Organism: Synechococcus sp. (strain RCC307)

Class: Amino-acid biosynthesis

Sub-pathway: L-leucine from 3-methyl-2-oxobutanoate
Step 1 of 4: 2-isopropylmalate synthase, gene leuA (SynRCC307_0746), UniProt A5GRZ0, EC 2.3.3.13
  3-methyl-2-oxobutanoate + acetyl-CoA + H2O = (2S)-2-isopropylmalate + CoA + H(+) [RHEA:21524]
  Cofactors: Mn(2+)
  Location: Cytoplasm
  Evidence for the pathway: by sequence model
Step 2 of 4: 3-isopropylmalate dehydratase large subunit, gene leuC (SynRCC307_2331), UniProt A5GWH5, EC 4.2.1.33
  (2R,3S)-3-isopropylmalate = (2S)-2-isopropylmalate [RHEA:32287]
  Cofactors: [4Fe-4S] cluster
  Function: Catalyzes the isomerization between 2-isopropylmalate and 3-isopropylmalate, via the formation of 2-isopropylmaleate.
  Evidence for the pathway: by sequence model
